Penicillin and cephalosporin biosynthesis in Streptomyces albus J1074
Subsystem of Salb-GEM, a genome-scale metabolic model of Streptomyces albus J1074. It holds 1 reaction and 3 genes.
The model file names no subsystems; reactions are grouped by the subsystem or pathway that their identifiers have in BiGG, VMH, KEGG or MetaCyc, so a group may be only a fragment of its pathway.

reaction | equation | compartment | EC | gene rule | PMID
Penicillin hydrolase | H2O + Penicillin => Penicilloic acid | cytoplasm | 3.5.2.6 | XNR_0945 or XNR_0982 or XNR_2366 | -